Acox2, acyl-Coenzyme A oxidase 2, branched chain (Mus musculus)

Lipid-related gene in the LIPID MAPS Proteome Database (LMP001799). Gene ID 93732. UniProt Q9QXD1.

Synonyms: THCCox
Alternate names: peroxisomal acyl-coenzyme A oxidase 2; THCA-CoA oxidase; branched chain acyl-CoA oxidase; trihydroxycoprostanoyl-CoA oxidase; 3-alpha,7-alpha,12-alpha-trihydroxy-5-beta-cholestanoyl-CoA oxidase; 3-alpha,7-alpha,12-alpha-trihydroxy-5-beta-cholestanoyl-CoA 24-hydroxylase
Map Location: 14 A1 14
EC Number: 1.17.99.3
Catalytic Activity: (25R)-3-alpha,7-alpha,12-alpha-trihydroxy-5- beta-cholestan-26-oyl-CoA + H(2)O + acceptor = (24R,25R)-3- alpha,7-alpha,12-alpha,24-tetrahydroxy-5-beta-cholestan-26-oyl-CoA + reduced acceptor.
Cofactor: Name=FAD; Xref=ChEBI:CHEBI:57692; Evidence={ECO:0000250};
Function: Oxidizes the CoA esters of the bile acid intermediates di- and tri-hydroxycoprostanic acids. {ECO:0000250}.
Ptm: Acetylation of Lys-667 is observed in liver mitochondria from fasted mice but not from fed mice.
Similarity: Belongs to the acyl-CoA oxidase family. {ECO:0000305}.
Subcellular Location: Peroxisome {ECO:0000250}.
KEGG pathways: Peroxisome; PPAR signaling pathway; Primary bile acid biosynthesis
GO function: 3alpha,7alpha,12alpha-trihydroxy-5beta-cholestanoyl-CoA 24-hydroxylase activity (IEA); acyl-CoA dehydrogenase activity (IEA); acyl-CoA oxidase activity (IEA); flavin adenine dinucleotide binding (IEA)
GO process: fatty acid beta-oxidation (IEA)
GO component: peroxisome (IEA)
Domains: Acyl-CoA dehydrogenase/oxidase C-terminal; Acyl-CoA dehydrogenase/oxidase, N-terminal; Acyl-CoA dehydrogenase/oxidase, N-terminal and middle domain; Acyl-CoA oxidase; Acyl-CoA oxidase, C-terminal; Acyl-CoA oxidase/dehydrogenase, central domain; Acyl-coenzyme A oxidase, N-terminal